Data on one enzyme class from the literature (BRENDA) (part 2 of 2)
Reaction: 1-O-(2-acetamido-2-deoxy-alpha-D-glucopyranosyl)-1D-myo-inositol + H2O = 1-O-(2-amino-2-deoxy-alpha-D-glucopyranosyl)-1D-myo-inositol + acetate
Reaction and mechanism in Mycolicibacterium smegmatis: 1-O-(2-acetamido-2-deoxy-alpha-D-glucopyranosyl)-1D-myo-inositol + H2O = 1-O-(2-amino-2-deoxy-alpha-D-glucopyranosyl)-1D-myo-inositol + acetate (general acid-base pair mechanism with the side chain of Asp-15 functioning as the general base catalyst and His-144 serving as the general acid catalyst, whereas the side chain of Tyr-142 probably assists in polarizing substrate/stabilizing the oxyanion intermediate. Tyr-142 is a dynamic side chain that plays key roles in catalysis, modulating substrate binding, chemistry, and product release) [Huang 2012]
Natural substrates and products in Mycolicibacterium smegmatis: MshB activity as a control point regulating mycothiol production [Rawat 2003]
Substrates and products in Mycolicibacterium smegmatis: 1-(2-acetamido-2-deoxy-alpha-D-glucopyranosyl)-1D-myo-inositol + H2O -> 1-(2-amino-2-deoxy-alpha-D-glucopyranoside)-1D-myo-inositol + acetate (the inositol moiety primarily contributes to the affinity of N-acetyl-1-D-myo-inosityl-2-amino-2-deoxy-alpha-D-glucopyranoside for MshB) [Huang 2011a]; N-acetyl-1D-myo-inosityl-2-amino-2-deoxy-alpha-D-glucopyranoside + H2O -> 1D-myo-inosityl-2-amino-2-deoxy-alpha-D-glucopyranoside + acetate [Huang 2011b]; N-acetyl-D-glucosamine + H2O -> D-glucosamine + acetate [Huang 2011b, Huang 2012]
Metals and ions in Mycolicibacterium smegmatis: Co2+ (activity follows the trend Fe2+>Co2+>Zn2+>Mn2+ and Ni2+) [Huang 2011b]; Fe2+ (activity follows the trend Fe2+>Co2+>Zn2+>Mn2+ and Ni2+) [Huang 2011b]; Mn2+ (activity follows the trend Fe2+>Co2+>Zn2+>Mn2+ and Ni2+) [Huang 2011b]; enzyme has a strong preference for the Fe2+ cofactor under anaerobic conditions, regardless of the metal ion content of the medium. The preferred cofactor changes between Zn2+ and Fe2+ depending on the metal ion content of the medium when MshB is purified under aerobic conditions [Huang 2011b]; Ni2+ (activity follows the trend Fe2+>Co2+>Zn2+>Mn2+ and Ni2+) [Huang 2011b]; Zn2+ (activity follows the trend Fe2+>Co2+>Zn2+>Mn2+ and Ni2+) [Huang 2011b]
Inhibitors (-) in Mycolicibacterium smegmatis: NaF (uncompetitive inhibitor, consistent with a metal-water/hydroxide functioning as the reactive nucleophile in the catalytic mechanism) [Huang 2012]
KM in Mycolicibacterium smegmatis: 34 mM for N-acetyl-D-glucosamine (Co2+-enzyme, pH 7.5, 30°C) [Huang 2011b]; 36 mM for N-acetyl-D-glucosamine (apo-enzyme, pH 7.5, 30°C) [Huang 2011b]; 41 mM for N-acetyl-D-glucosamine (Fe2+-enzyme, pH 7.5, 30°C) [Huang 2011b]; 53 mM for N-acetyl-D-glucosamine (Ni2+-enzyme, pH 7.5, 30°C) [Huang 2011b]; 54 mM for N-acetyl-D-glucosamine (Mn2+-enzyme, pH 7.5, 30°C) [Huang 2011b]; 56 mM for N-acetyl-D-glucosamine (Fe3+-enzyme, pH 7.5, 30°C) [Huang 2011b]; 9 mM for N-acetyl-D-glucosamine (mutant Y142F, pH 7.5, 30°C) [Huang 2012]; 17 mM for N-acetyl-D-glucosamine (mutant Y142Q, pH 7.5, 30°C) [Huang 2012]; 22 mM for N-acetyl-D-glucosamine (mutant Y142A, pH 7.5, 30°C) [Huang 2012]; 38 mM for N-acetyl-D-glucosamine (wild-type, pH 7.5, 30°C) [Huang 2012]; 52 mM for N-acetyl-D-glucosamine (mutant D15A, pH 7.5, 30°C) [Huang 2012]; 57 mM for N-acetyl-D-glucosamine (mutant H144A, pH 7.5, 30°C) [Huang 2012]; 400 mM for N-acetyl-D-glucosamine (above 400 mM, mutant D146A, pH 7.5, 30°C) [Huang 2012]
kcat in Mycolicibacterium smegmatis: 0.11 s-1 for N-acetyl-D-glucosamine (Fe3+-enzyme, pH 7.5, 30°C) [Huang 2011b]; 0.13 s-1 for N-acetyl-D-glucosamine (apo-enzyme, pH 7.5, 30°C) [Huang 2011b]; 0.27 s-1 for N-acetyl-D-glucosamine (Ni2+-enzyme, pH 7.5, 30°C) [Huang 2011b]; 0.38 s-1 for N-acetyl-D-glucosamine (Mn2+-enzyme, pH 7.5, 30°C) [Huang 2011b]; 1.1 s-1 for N-acetyl-D-glucosamine (Co2+-enzyme, pH 7.5, 30°C) [Huang 2011b]; 2.1 s-1 for N-acetyl-D-glucosamine (Fe2+-enzyme, pH 7.5, 30°C) [Huang 2011b]; 0.0048 s-1 for N-acetyl-D-glucosamine (mutant D15A, pH 7.5, 30°C) [Huang 2012]; 0.0095 s-1 for N-acetyl-D-glucosamine (mutant Y142F, pH 7.5, 30°C) [Huang 2012]; 0.0115 s-1 for N-acetyl-D-glucosamine (mutant H144A, pH 7.5, 30°C) [Huang 2012]; 0.02 s-1 for N-acetyl-D-glucosamine (mutant Y142Q, pH 7.5, 30°C) [Huang 2012]; 0.03 s-1 for N-acetyl-D-glucosamine (mutant Y142A, pH 7.5, 30°C) [Huang 2012]; 0.0333 s-1 for N-acetyl-D-glucosamine (mutant D146A, pH 7.5, 30°C) [Huang 2012]; 0.77 s-1 for N-acetyl-D-glucosamine (wild-type, pH 7.5, 30°C) [Huang 2012]
kcat/KM in Mycolicibacterium smegmatis: 0.0018 mM-1 s-1 for N-acetyl-D-glucosamine (Fe3+-enzyme, pH 7.5, 30°C) [Huang 2011b]; 0.0036 mM-1 s-1 for N-acetyl-D-glucosamine (apo-enzyme, pH 7.5, 30°C) [Huang 2011b]; 0.0053 mM-1 s-1 for N-acetyl-D-glucosamine (Ni2+-enzyme, pH 7.5, 30°C) [Huang 2011b]; 0.007 mM-1 s-1 for N-acetyl-D-glucosamine (Mn2+-enzyme, pH 7.5, 30°C) [Huang 2011b]; 0.032 mM-1 s-1 for N-acetyl-D-glucosamine (Co2+-enzyme, pH 7.5, 30°C) [Huang 2011b]; 0.052 mM-1 s-1 for N-acetyl-D-glucosamine (Fe2+-enzyme, pH 7.5, 30°C) [Huang 2011b]; 0.00009 mM-1 s-1 for N-acetyl-D-glucosamine (mutant D15A, pH 7.5, 30°C) [Huang 2012]; 0.0002 mM-1 s-1 for N-acetyl-D-glucosamine (mutant H144A, pH 7.5, 30°C) [Huang 2012]; 0.00105 mM-1 s-1 for N-acetyl-D-glucosamine (mutant Y142F, pH 7.5, 30°C) [Huang 2012]; 0.00117 mM-1 s-1 for N-acetyl-D-glucosamine (mutant Y142Q, pH 7.5, 30°C) [Huang 2012]; 0.00136 mM-1 s-1 for N-acetyl-D-glucosamine (mutant Y142A, pH 7.5, 30°C) [Huang 2012]; 0.2 mM-1 s-1 for N-acetyl-D-glucosamine (wild-type, pH 7.5, 30°C) [Huang 2012]
Function in Mycolicibacterium smegmatis: malfunction (disruption of mshB in Mycobacterium smegmatis results in decreased production of mycothiol (510% of the parent strain mc2155) but does not abolish mycothiol synthesis completely. Complementation of the MshB2 mutants with the mshB gene results in increased mycothiol production towards the exponential and stationary phases of the bacterial growth cycle. The results suggest that another enzyme is capable of mycothiol biosynthesis by providing N-acetylglucosaminylinositol deacetylation activity in the absence of MshB) [Rawat 2003]
Variants in Mycolicibacterium smegmatis: D146A (below 0.4% of wild-type activity) [Huang 2012]; D15A (0.5% of wild-type activity) [Huang 2012]; H144A (1.0% of wild-type activity) [Huang 2012]; Y142A (6.8% of wild-type activity) [Huang 2012]; Y142F (5.3% of wild-type activity) [Huang 2012]; Y142Q (5.9% of wild-type activity) [Huang 2012]
Application in Mycolicibacterium smegmatis: analysis (fluorescence-based assay for measuring N-acetyl-1-D-myo-inosityl-2-amino-2-deoxy-alpha-D-glucopyranoside deacetylase activity that does not require HPLC analysis and can be carried out in multiwell plates. The fluorescamine-based assay can be used to determine the steady-state parameters for the deacetylation of N-acetyl-glucosamine by MshB) [Huang 2011a]
Natural substrates and products in Mycobacterium tuberculosis H37Rv: 1-(2-acetamido-2-deoxy-alpha-D-glucopyranosyl)-1D-myo-inositol + H2O -> 1-(2-amino-2-deoxy-alpha-D-glucopyranoside)-1D-myo-inositol + acetate (step in mycothiol biosynthesis) [McCarthy 2003]; 1-(2-acetamido-2-deoxy-alpha-D-glucopyranosyl)-1D-myo-inositol + H2O -> 1-(2-amino-2-deoxy-alpha-D-glucopyranoside)-1D-myo-inositol + acetate (biosynthesis of mycothiol) [Nicholas 2003]; 1-(2-acetamido-2-deoxy-alpha-D-glucopyranosyl)-1D-myo-inositol + H2O -> 1-(2-amino-2-deoxy-alpha-D-glucopyranoside)-1D-myo-inositol + acetate [Newton 2000]; 1-(2-acetamido-2-deoxy-alpha-D-glucopyranosyl)-1D-myo-inositol + H2O -> 1-(2-amino-2-deoxy-alpha-D-glucopyranoside)-1D-myo-inositol + acetate (mycothiol biosynthesis) [Newton 2000, Newton 2006]; 1-(2-acetamido-2-deoxy-alpha-D-glucopyranosyl)-1D-myo-inositol + H2O -> 1-(2-amino-2-deoxy-alpha-D-glucopyranoside)-1D-myo-inositol + acetate (key enzyme in mycothiol biosynthesis) [Maynes 2003]
Substrates and products in Mycobacterium tuberculosis H37Rv: 1-(2-acetamido-2-deoxy-alpha-D-glucopyranosyl)-1D-myo-inositol + H2O -> 1-(2-amino-2-deoxy-alpha-D-glucopyranoside)-1D-myo-inositol + acetate [McCarthy 2003, Maynes 2003, Newton 2006]; 1-(2-acetamido-2-deoxy-alpha-D-glucopyranosyl)-1D-myo-inositol + H2O -> 1-(2-amino-2-deoxy-alpha-D-glucopyranoside)-1D-myo-inositol + acetate (the enzyme is specific for 1-D-myo-inosityl 2-N-acetamido-2-deoxy-alpha-D-glucopyranoside) [Nicholas 2003]; 1-(2-acetamido-2-deoxy-alpha-D-glucopyranosyl)-1D-myo-inositol + H2O -> 1-(2-amino-2-deoxy-alpha-D-glucopyranoside)-1D-myo-inositol + acetate (activity with 1-D-myo-inosityl-2-acetamido-2-deoxy-alpha-D-glucopyranoside as the substrate is over 300fold greater than the deacetylase activity determined with N-acety-D-glucosamine and 23fold greater than the amidase activity measured with MSmB) [Newton 2000]; N-acetyl-D-glucosamine + H2O -> D-glucosamine + acetate (activity is 300fold lower than with 1-(2-acetamido-2-deoxy-alpha-D-glucopyranosyl)-1D-myo-inositol) [Newton 2000]; MshB shows amidase activity with a wide range of substrates [Newton 2006]; the enzyme is unable to remove the acetyl residue from the acetylcysteinyl group of mycothiol or S-(2-oxo-2-phenylethyl)mycothiol, and it exhibits barely detectable amidase activity with mycothiol or mycothiol disulfide. It has significant amidase activity with S-(2-oxo-2-phenylethyl)mycothiol and even greater activity with N-deacetyl-N-formylmycothiol-monobromobimane conjugate, N-deacetyl-mycothiol-monobromobimane conjugate, formyl-CySmB-GlcN-Ins, and mycothiol-monobromobimane conjugate [Newton 2006]; N-acetyl-D-glucosamine + H2O -> D-glucosamine + acetate (activity is 73fold lower than with 1-D-myo-inosityl-2-acetamido-2-deoxy-alpha-D-glucopyranoside) [Newton 2006]
Substrates and products in Mycobacterium tuberculosis ATCC 25618: 1-O-(2-acetamido-2-deoxy-alpha-D-glucopyranosyl)-1D-myo-inositol + H2O -> 1-O-(2-amino-2-deoxy-alpha-D-glucopyranosyl)-1D-myo-inositol + acetate [Huang 2015]; N-acetyl-D-glucosamine + H2O -> acetate + D-glucosamine [Huang 2015]
Natural substrates and products in Mycolicibacterium smegmatis mc(2)155 / ATCC 700084: MshB activity as a control point regulating mycothiol production [Rawat 2003]

Enzyme: EC 3.5.1.103: N-acetyl-1-D-myo-inositol-2-amino-2-deoxy-alpha-D-glucopyranoside deacetylase.
Protein in Mycolicibacterium smegmatis: mshB (A0R2I7) [Rawat 2003]; studied in [Huang 2011a, Huang 2011b, Huang 2012]
Names used in Mycolicibacterium smegmatis: MshB [Rawat 2003, Huang 2011b]
Protein in Mycobacterium tuberculosis H37Rv: mshB (P9WJN3) [Hayward 2004, McCarthy 2003, Nicholas 2003, Newton 2000, Maynes 2003, McCarthy 2004, Newton 2006]
Protein in Mycobacterium tuberculosis ATCC 25618: mshB (P9WJN3) [Huang 2015]
Protein in Mycolicibacterium smegmatis mc(2)155 / ATCC 700084: mshB (A0R2I7) [Rawat 2003]

References:
[Hayward 2004] Hayward, D.; Wiid, I.; van Helden, P. Differential expression of mycothiol pathway genes: are they affected by antituberculosis drugs? (2004), IUBMB Life, 56, 131-138.
[McCarthy 2003] McCarthy, A.A.; Knijff, R.; Peterson, N.A.; Baker, E.N. Crystallization and preliminary X-ray analysis of N-acetyl-1-D-myo-inosityl-2-deoxy-alpha-D-glucopyranoside deacetylase (MshB) from Mycobacterium tuberculosis (2003), Acta Crystallogr. Sect. D, 59, 2316-2318.
[Nicholas 2003] Nicholas, G.M.; Eckman, L.L.; Kovac, P.; Otero-Quintero, S.; Bewley, C.A. Synthesis of 1-D- and 1-L-myo-inosityl 2-N-acetamido-2-deoxy-alpha-D-glucopyranoside establishes substrate specificity of the Mycobacterium tuberculosis enzyme AcGI deacetylase (2003), Bioorg. Med. Chem., 11, 2641-2647.
[Newton 2000] Newton, G.L.; Av-Gay, Y.; Fahey, R.C. N-Acetyl-1-D-myo-inosityl-2-amino-2-deoxy-alpha-D-glucopyranoside deacetylase (MshB) is a key enzyme in mycothiol biosynthesis (2000), J. Bacteriol., 182, 6958-6963.
[Maynes 2003] Maynes, J.T.; Garen, C.; Cherney, M.M.; Newton, G.; Arad, D.; Av-Gay, Y.; Fahey, R.C.; James, M.N. The crystal structure of 1-D-myo-inosityl 2-acetamido-2-deoxy-alpha-D-glucopyranoside deacetylase (MshB) from Mycobacterium tuberculosis reveals a zinc hydrolase with a lactate dehydrogenase fold (2003), J. Biol. Chem., 278, 47166-47170.
[McCarthy 2004] McCarthy, A.A.; Peterson, N.A.; Knijff, R.; Baker, E.N. Crystallization and preliminary X-ray analysis of N-acetyl-1-D-myo-inosityl-2-deoxy-alpha-D-glucopyranoside deacetylase (MshB) from Mycobacterium tuberculosis (2004), J. Mol. Biol., 335, 1131-1141.
[Rawat 2003] Rawat, M.; Kovacevic, S.; Billman-Jacobe, H.; Av-Gay, Y. Inactivation of mshB, a key gene in the mycothiol biosynthesis pathway in Mycobacterium smegmatis (2003), Microbiology, 149, 1341-1349.
[Newton 2006] Newton, G.L.; Ko, M.; Ta, P.; Av-Gay, Y.; Fahey, R.C. Purification and characterization of Mycobacterium tuberculosis 1D-myo-inosityl-2-acetamido-2-deoxy-alpha-D-glucopyranoside deacetylase, MshB, a mycothiol biosynthetic enzyme (2006), Protein Expr. Purif., 47, 542-550.
[Huang 2011a] Huang, X.; Hernick, M. A fluorescence-based assay for measuring N-acetyl-1-D-myo-inosityl-2-amino-2-deoxy-alpha-D-glucopyranoside deacetylase activity (2011), Anal. Biochem., 414, 278-281.
[Huang 2011b] Huang, X.; Kocabas, E.; Hernick, M. The activity and cofactor preferences of N-acetyl-1-D-myo-inosityl-2-amino-2-deoxy-alpha-D-glucopyranoside deacetylase (MshB) change depending on environmental conditions (2011), J. Biol. Chem., 286, 20275-20282.
[Huang 2012] Huang, X.; Hernick, M. Examination of mechanism of N-acetyl-1-D-myo-inosityl-2-amino-2-deoxy-alpha-D-glucopyranoside deacetylase (MshB) reveals unexpected role for dynamic tyrosine (2012), J. Biol. Chem., 287, 10424-10434.
[Huang 2015] Huang, X.; Hernick, M. Molecular determinants of N-acetylglucosamine recognition and turnover by N-acetyl-1-D-myo-inosityl-2-amino-2-deoxy-alpha-D-glucopyranoside deacetylase (MshB) (2015), Biochemistry, 54, 3784-3790 .